# AI-2 transport system ATP-binding protein
KEGG ortholog K10558
Symbol: lsrA, ego

## Pathways
  ABC transporters (map02010)
  Quorum sensing (map02024)

## Functional classification
  KEGG Orthology (KO) > Brite Hierarchies > Protein families: signaling and cellular processes > Transporters
  Transporters > ABC transporters, prokaryotic type > Saccharide, polyol, and lipid transporters > AI-2 transporter

## Genes in model organisms
  Escherichia coli K-12 MG1655: lsrA

## Cross-references
  COG: COG1129
  TC: 3.A.1.2.8

## References
  Schneider E. ABC transporters catalyzing carbohydrate uptake. Res Microbiol 152:303-10 (2001) doi:10.1016/S0923-2508(01)01201-3
  Taga ME et al. The LuxS-dependent autoinducer AI-2 controls the expression of an ABC transporter that functions in AI-2 uptake in Salmonella typhimurium. Mol Microbiol 42:777-93 (2001) doi:10.1046/j.1365-2958.2001.02669.x
